Curated chemical-gene interactions, Comparative Toxicogenomics Database
Organism: Canis lupus familiaris

Interactions in context:
- DHRS4 protein results in increased reduction of the compound (PMID 17827741)

Compound: acenaphthenequinone (MeSH C023722)
